Organism: Anaeromyxobacter dehalogenans (strain ATCC BAA-258 / DSM 21875 / 2CP-1)

Member: Phosphomethylpyrimidine synthase, gene thiC (A2cp1_2304), UniProt B8JAC3, EC 4.1.99.17
  5-amino-1-(5-phospho-beta-D-ribosyl)imidazole + S-adenosyl-L-methionine = 4-amino-2-methyl-5-(phosphooxymethyl)pyrimidine + CO + 5'-deoxyadenosine + formate + L-methionine + 3 H(+) [RHEA:24840]
  Cofactors: [4Fe-4S] cluster
  Function: Catalyzes the synthesis of the hydroxymethylpyrimidine phosphate (HMP-P) moiety of thiamine from aminoimidazole ribotide (AIR) in a radical S-adenosyl-L-methionine (SAM)-dependent reaction.
  Evidence for the pathway: by sequence model
Member: Thiazole synthase, gene thiG (A2cp1_1433), UniProt B8JH75, EC 2.8.1.10
  [ThiS sulfur-carrier protein]-C-terminal-Gly-aminoethanethioate + 2-iminoacetate + 1-deoxy-D-xylulose 5-phosphate = [ThiS sulfur-carrier protein]-C-terminal Gly-Gly + 2-[(2R,5Z)-2-carboxy-4-methylthiazol-5(2H)-ylidene]ethyl phosphate + 2 H2O + H(+) [RHEA:26297]
  Location: Cytoplasm
  Function: Catalyzes the rearrangement of 1-deoxy-D-xylulose 5-phosphate (DXP) to produce the thiazole phosphate moiety of thiamine. Sulfur is provided by the thiocarboxylate moiety of the carrier protein ThiS. In vitro, sulfur can be provided by H(2)S.
  Evidence for the pathway: by sequence model

Pathway: thiamine diphosphate biosynthesis (cofactor biosynthesis) in Anaeromyxobacter dehalogenans (strain ATCC BAA-258 / DSM 21875 / 2CP-1).
